Eudragit RSPO
Rattus norvegicus, Comparative Toxicogenomics Database, MeSH C496966

Eudragit RSPO results in decreased expression of mRNA:
- Bcl2l13, Bfar, Casp8, Cd40, Opa1, Pdcd4, Rtkn, Tnf (PMID 22119964)

Eudragit RSPO results in increased expression of mRNA:
- Apln, Arhgap22, Atg16l1, Gclc, Ncf1, Nfkb2, Rhov (PMID 22119964)

Eudragit RSPO results in decreased expression of protein:
- Opa1 (PMID 22119964)
